OptFlux repository model iNF518: Methionine Metabolism
Organism: Lactococcus lactis
7 reactions and 5 genes.

reaction | equation | compartment | EC | gene rule | PMID
adenosylhomocysteine nucleosidase | S Adenosyl L homocysteine + H2O -> Adenine + S Ribosyl L homocysteine | cytoplasm | 3.2.2.9 | llmg_2073 | -
5 methyltetrahydropteroyltriglutamate homocysteine S methyltransferase | 5 Methyltetrahydropteroyltri L glutamate + L_Homocysteine -> L_Methionine + Tetrahydropteroyltri L glutamate | cytoplasm | - | llmg_1225 | -
methionine g lyase | H2O + L_Methionine -> 2_Oxobutanoate + Methanethiol + Ammonium | cytoplasm | 4.4.1.11 | llmg_1776 | -
methanethiol diffusion | Methanethiol [cytoplasm] <-> Methanethiol [extracellular] | several | - | - | -
methionine transaminase | 2_Oxoglutarate + H + L_Methionine <-> 4 Methylthio 2 oxobutanoate + L_Glutamate | cytoplasm | - | llmg_0066 | -
O succinylhomoserine lyase L cysteine | L_Cysteine + O Succinyl L homoserine -> L_Cystathionine + H + Succinate | cytoplasm | 2.5.1.48 | llmg_2181 | -
O acetylhomoserine lysase L cysteine | O Acetyl L homoserine + L_Cysteine -> Acetate + L_Cystathionine + H | cytoplasm | - | llmg_2181 | -